F13A1: pathway-derived functional interactions
Reactome functional interaction network. Organism: Homo sapiens.

F13A1 acts on and is acted on by [activation, catalysis] FGA, FGB, FGG.
F13A1 is acted on by [expression control] ETS1, NFIC.
F13A1 is functionally linked, without direction, to [catalysis, inhibition] F2.
F13A1 is functionally linked, without direction, to [same complex, shared input] ITGA4, ITGA9, ITGB1.
F13A1 is functionally linked, without direction, to [same complex] F13B.
F13A1 is inhibited by (-) [inhibition] PROC, SERPINA5, SERPINC1, SERPIND1, SERPINE2.